2-amino-3-carboxymuconate semialdehyde degradation to glutaryl-CoA

Source: MetaCyc pathway diagram

Processes:
1. aminocarboxymuconate semialdehyde + H+ => CO2 + (2Z,4E)-2-amino-6-oxohexa-2,4-dienoate
   catalysed by: ACMSD (needs or is activated by Co2+, Fe2+) (inhibited by Zn2+, kynurenate, Cd2+, quinolinate, Fe3+, Cr3+, picolinate); NbaD; aminocarboxymuconate-semialdehyde decarboxylase
2. (2Z,4E)-2-amino-6-oxohexa-2,4-dienoate + H2O + NAD+ => H+ + NADH + (2Z,4E)-2-aminomuconate
   catalysed by: CnbD; AmnC; AmnC (inhibited by Hg2+, Ag+, p-chloromercuribenzoate); NbaE; 2-aminomuconate-semialdehyde dehydrogenase (inhibited by Co2+, Ni2+, Cu2+, p-chloromercuribenzoate, Hg2+); 2-aminomuconate semialdehyde dehydrogenase
3. (2Z,4E)-2-aminomuconate + H2O => (3E)-2-oxohex-3-enedioate + ammonium
   catalysed by: 2-aminomuconate deaminase; NbaF; AmnD (inhibited by Pb2+, Cu2+, Hg2+)
4. H+ + (3E)-2-oxohex-3-enedioate + NADH => NAD+ + 2-oxoadipate
5. coenzyme A + 2-oxoadipate + NAD+ => CO2 + glutaryl-CoA + NADH
   catalysed by: probable 2-oxoglutarate dehydrogenase E1 component DHKTD1

Identifier: PWY-5652
